Reaction: UDP + Trihexosyl ceramide = UDP-alpha-D-galactose + Galactosyl glucosyl ceramide
Not balanced or not checked.
Compounds:
- UDP (MNXM1102128; chebi:58223), C9H11N2O12P2, charge -3, SMILES O=C1C=CN([C@@H]2O[C@H](COP(=O)([O-])OP(=O)([O-])[O-])[C@@H](O)[C@H]2O)C(=O)N1
- Trihexosyl ceramide (MNXM729467; biggM:thcrm_cho)
- UDP-alpha-D-galactose (MNXM1104754; chebi:66914), C15H22N2O17P2, charge -2, SMILES O=C1C=CN([C@@H]2O[C@H](COP(=O)([O-])OP(=O)([O-])O[C@H]3O[C@H](CO)[C@H](O)[C@H](O)[C@H]3O)[C@@H](O)[C@H]2O)C(=O)N1
- Galactosyl glucosyl ceramide (MNXM162474; biggM:galgluside_cho)

The same reaction in each source database:
- BiGG: H+ + UDP C9H11N2O12P2 + Trihexosyl ceramide = UDPgalactose + Galactosyl glucosyl ceramide

Names: Lactosylceramide 4-alpha-galactosyltransferase

Source identifiers: BiGG A4GALTc_cho, BiGG A4GALTg_cho
MetaNetX MNXR95129
